EPB41L5: innate immunity interactions
Curated in InnateDB. Organism: Homo sapiens.

APP interacts with EPB41L5 (physical association). protein array, PMID 21832049
EPB41L5 interacts with SMAD2 (physical association). tandem affinity purification, keratinocyte, keratinocyte cell line, PMID 18729074; affinity chromatography technology, PMID 18729074
EPB41L5 interacts with SMAD3 (physical association). tandem affinity purification, keratinocyte, keratinocyte cell line, PMID 18729074; affinity chromatography technology, PMID 18729074